Matrix metalloproteinases
Homo sapiens pathway, WikiPathways WP129
Classified as: cell-extracellular matrix signaling pathway; protein degradation pathway

Matrix metalloproteinases (MMPs) are zinc-dependent endopeptidases; other family members are adamalysins, serralysins, and astacins. The MMPs belong to a larger family of proteases known as the metzincin superfamily.
Collectively they are capable of degrading all kinds of extracellular matrix proteins, but also can process a number of bioactive molecules. They are known to be involved in the cleavage of cell surface receptors, the release of apoptotic ligands (such as the FAS ligand), and chemokine/cytokine in/activation. MMPs are also thought to play a major role on cell behaviors such as cell proliferation, migration (adhesion/dispersion), differentiation, angiogenesis, apoptosis and host defense.

Source: Wikipedia

Proteins on this pathway have targeted assays available via the CPTAC Assay Portal


Also drawn, without a connecting line: Enamelysin (MMP20); Membrane-type MMPs (MMP15, MMP25, MMP17, MMP16, MMP14, MMP24); Potential Inducers of Transcription (BSG, TCF20, TNF); Collagenases (MMP8, MMP13, MMP1); Other (MMP23B, MMP27, MMP28, MMP19, MMP21, MMP23A); Stromelysins (MMP11, MMP3, MMP10); Gelatinases (MMP2, MMP9); Inhibitors (TIMP2, TIMP1, TIMP3, TIMP4); Matrilysin (MMP7, MMP26); Metalloelastase (MMP12)

Genes and proteins (31): MMP23B, MMP27, MMP2, MMP11, MMP15, MMP25, MMP9, MMP3, MMP28, TIMP2, MMP7, MMP10, MMP17, MMP19, BSG, MMP12, MMP16, TCF20, MMP14, MMP21, MMP20, TIMP1, MMP8, MMP13, TIMP3, MMP24, TNF, MMP1, MMP23A, MMP26, TIMP4

Diagram labels: Based on Vu & Werb (2000) Matrix metalloproteinases: effectors of development and normal physiology. Genes Dev 14:2123-2133
References:
- Vu TH et al. (2000) Matrix metalloproteinases: effectors of development and normal physiology. Genes Dev. PMID 10970876